Retinol metabolism in an unnamed organism
Subsystem of iRhto1108C (BioModels MODEL2408140001), a genome-scale metabolic model of an unnamed organism. It holds 2 reactions and 2 genes.
The model assigns no subsystems; reactions are grouped by the KEGG pathway of their KEGG reaction, so a group may be only a fragment of its pathway.

1. retinol dehydrogenase (RDH_c), EC 1.1.1.105
   NAD + All-trans-Retinol ⇌ H+ + NADH + All-trans-Retinal  (cytoplasm)
   Genes: rt5407
   KEGG R02124

2. retinal dehydrogenase (RADHx_m), EC 1.2.1.36
   H2O + NAD + All-trans-Retinal → 2 H+ + NADH + retinoate  (mitochondrion)
   Genes: rt5058
   KEGG R02123